Pathway: GMP biosynthesis via salvage pathway
Organism: Escherichia coli O9:H4 (strain HS)

Class: Purine metabolism

Sub-pathway: GMP from guanine
Step 1 of 1: Xanthine-guanine phosphoribosyltransferase, gene gpt (EcHS_A0265), UniProt A7ZWK1, EC 2.4.2.-, 2.4.2.22
  guanine + 5-phospho-alpha-D-ribose 1-diphosphate => GMP + diphosphate [RHEA:25424]
  xanthine + 5-phospho-alpha-D-ribose 1-diphosphate => XMP + diphosphate [RHEA:10800]
  hypoxanthine + 5-phospho-alpha-D-ribose 1-diphosphate => IMP + diphosphate [RHEA:17973]
  Cofactors: Mg(2+)
  Location: Cell inner membrane; Peripheral membrane protein
  Function: Purine salvage pathway enzyme that catalyzes the transfer of the ribosyl-5-phosphate group from 5-phospho-alpha-D-ribose 1-diphosphate (PRPP) to the N9 position of the 6-oxopurines guanine and xanthine to form the corresponding ribonucleotides GMP (guanosine 5'-monophosphate) and XMP (xanthosine 5'-monophosphate), with the release of PPi. To a lesser extent, also acts on hypoxanthine.
  Evidence for the pathway: by sequence model
